Porphyrin and chlorophyll metabolism

ModelSEED model template for core metabolism, version 6. Each reaction is followed by the functional roles that bring it into a model.

Protoporphyrin + Fe+2 <=> Heme + 2 H+ (rxn00224; conditional)
  requires: Ferrochelatase, protoheme ferro-lyase (EC 4.99.1.1) OR Ferrous iron transport peroxidase EfeB